Automatic matches of the figure's words to Homo sapiens gene names (unchecked): STAR, CYP11A1, CYP17A1, AKR1C3, CYB5A, HSD3B2, CYP21A2, CYP11B1, CYP11B2, HSD11B2

Caption: Normal Adrenal Steroidogenesis Pathway
Paper: Steroid Biomarkers in Human Adrenal Disease. Juilee Rege, et al. J Steroid Biochem Mol Biol. ;190:273-280. PMC6707065, F1
Pathway figure: Normal Adrenal Steroidogenesis Pathway
